MNXR170482: reaction in the MetaNetX namespace

Reaction: 11-cis-retinol = 13-cis-retinol
Mass and charge balanced.
Compounds:
- 11-cis-retinol (MNXM1363772; chebi:16302), C20H30O, charge 0, SMILES CC1=C(/C=C/C(C)=C/C=C\C(C)=C\CO)C(C)(C)CCC1
- 13-cis-retinol (MNXM1363774; chebi:45479), C20H30O, charge 0, SMILES CC1=C(/C=C/C(C)=C/C=C/C(C)=C\CO)C(C)(C)CCC1

The same reaction in each source database:
- Rhea 55356: 11-cis-retinol = 13-cis-retinol
